GDP-D-glycero-alpha-D-manno-heptose biosynthesis in Mycobacterium tuberculosis (strain CDC 1551 / Oshkosh)

Class: Nucleotide-sugar biosynthesis

Sub-pathway: GDP-D-glycero-alpha-D-manno-heptose from D-glycero-alpha-D-manno-heptose 7-phosphate
Step 2 of 3: D-glycero-alpha-D-manno-heptose-1,7-bisphosphate 7-phosphatase, gene gmhB (MT0122.1), UniProt P9WMV2, EC 3.1.3.83
  D-glycero-alpha-D-manno-heptose 1,7-bisphosphate + H2O = D-glycero-alpha-D-manno-heptose 1-phosphate + phosphate [RHEA:28522]
  Cofactors: Mg(2+), Zn(2+)
  Location: Cytoplasm
